TCF (Ternary Complex Factor)
Signalling relations curated in SPIKE. Organism: Homo sapiens.
Proteins of the TCF subfamily form a ternary complex by binding to the the serum response factor and the serum reponse element in the promoter of the c-fos proto-oncogene. 

Complex with members: SRF, ELKs
Downstream: TCF activates (+) FOS by transcription regulation [Buchwalter 2004, PMID 14693367]
Downstream: TCF activates (+) EGR1 by transcription regulation [Buchwalter 2004, PMID 14693367]
Downstream: TCF activates (+) JUNB by transcription regulation [Buchwalter 2004, PMID 14693367]